Reaction: ATP + D-Alanine + G13185 <=> AMP + Diphosphate + G13186
KEGG reaction R12812

[Equation]
ATP + D-Alanine + G13185 <=> AMP + Diphosphate + G13186

[Compounds]
- ATP (C00002, C10H16N5O13P3)
- Diphosphate (C00013, H4P2O7)
- AMP (C00020, C10H14N5O7P)
- D-Alanine (C00133, C3H7NO2)

[Pathways]
- Teichoic acid biosynthesis (map00552)

[Enzymes]
- D-alanine---poly(phosphoribitol) ligase (EC 6.1.1.13)

[Orthologs]
- D-alanine--poly(phosphoribitol) ligase subunit 1 (dltA, K03367)
- membrane protein involved in D-alanine export (dltB, K03739)
- D-alanine transfer protein (dltD, K03740)
- D-alanine--poly(phosphoribitol) ligase subunit 2 (dltC, K14188)
